Cbln3 (MGI:MGI:1889286)
GO-CAM causal activity model. Organism: Mus musculus.

Annotated activities:
- Cbln3 has protein binding; input Cbln1 [physical interaction: PMID 10964938]
- Cbln3 has protein binding; input Cbln2 [physical interaction: PMID 17331201]
- Cbln3 has protein binding; input Cbln4 [physical interaction: PMID 17331201]
Other statements:
- Cbln3 (located in extracellular region (part of cerebellum; adjacent to cerebellar granule cell)) [direct assay: PMID 17030622]
- Cbln3 (located in extracellular region) [genetic interaction: PMID 17331201]
- Cbln3 (located in synapse (part of Purkinje cell; part of cerebellum)) [direct assay: PMID 17331201]
- Cbln3 (located in synapse (part of cerebellar granule cell; part of cerebellum)) [direct assay: PMID 17331201]